Curated chemical-gene interactions, Comparative Toxicogenomics Database
Organism: Mus musculus

Effects on cell and tissue processes:
- Indomethacin inhibits the reaction [the compound results in increased regulation of blood pressure], in Mesenteric Arteries (PMID 16635112)
- the compound results in increased regulation of blood pressure, in Mesenteric Arteries (PMID 16635112)
- the compound results in increased vasoconstriction, in Mesenteric Arteries (PMID 16635112)

Compound: Ropivacaine (MeSH D000077212)
